Reaction catalysed:
- CDP-alpha-D-abequose + NADP(+) = CDP-4-dehydro-3,6-dideoxy-alpha-D-glucose + NADPH + H(+)
Rhea reactions: CDP-alpha-D-abequose + NADP(+) = CDP-4-dehydro-3,6-dideoxy-alpha-D-glucose + NADPH + H(+) (RHEA:34563)
Pathways recorded on its proteins:
- Bacterial outer membrane biogenesis; LPS O-antigen biosynthesis (3)

Swiss-Prot proteins (3 in 3 organisms):
- Salmonella muenchen: rfbJ (Q00329)
- Salmonella typhimurium (strain LT2 / SGSC1412 / ATCC 700720): rfbJ (P0A1P4)
- Yersinia pseudotuberculosis: rfbJ (Q05342)

This is EC 1.1.1.341, CDP-abequose synthase.
Class: Oxidoreductases (EC 1.-.-.-) > Acting on the CH-OH group of donors (EC 1.1.-.-) > With NAD(+) or NADP(+) as acceptor (EC 1.1.1.-)
Comments:
- Isolated from Yersinia pseudotuberculosis and Salmonella enterica.
